Text mining of the figure suggests these Homo sapiens genes: PRRT2, PRKCA, PRKCB, PRKCD, PRKCE, PRKCG, PRKCH, PRKCI, PRKCQ, PRKCZ, PRKD3, NOL3, MYLK, MYLK2, MYLK3, MLC1, RHO, RHOD, RHOA, RHOB, RHOC, ROCK1, ROCK2, PDLIM5, CFL1, CFL2, DSTN, ACTA1, ACTA2, ACTB, ACTC1, ACTG1, ACTG2

Caption: Rho kinase signaling pathway and its effect. The engagement of G protein-coupled receptors, as well as receptors for cytokines or other growth factors, initiates the activation of RhoGEF, which subsequently phosphorylates RhoA or ROCK 1/2. Predominantly, ROCK triggers two downstream pathways: firstly, the myosin light chain phosphatase (MLCP)/myosin light chain (MLC), and secondly, LIM (Lin-11, Isl-1, and Mec-3)/cofilin. Nevertheless, all these pathways harmonize in the regulation of various cellular functions including alterations in cell morphology, promotion of cell proliferation, transformation of myocytes into myofibroblasts leading to fibrosis, formation of stress fibers, and modulation of cell motility and adhesion. ROCK, Rho kinase; Ca-Cam, Ca2+/calmodulin; MLC, myosin light chain; MLCK, myosin light chain kinase; P-MLC, phosphorylation of MLC; PKC, protein kinase C; MLCP, myosin light chain phosphatase; MYPT1, myosin phosphatase target subunit 1; P-cofilin, phosphorylation of cofilin
Paper: Exploring the Role of ROCK Inhibition in Corneal Edema Through Crosstalk Between Epithelial and Endothelial Cells. Lieh-Yu Yi, et al. J Ophthalmol. 2024;2024(NA). PMC11557173, F1
Pathway figure: Rho kinase signaling pathway and its effect
